Regulator: P2RY12
Type: protein
Organism: Homo sapiens
Identifier: Q9H244
Protein name: P2Y purinoceptor 12

Targets:
P2RY12 up-regulates the activity of GNAI1 by binding. PMID 31160049
P2RY12 up-regulates the activity of GNAI3 by binding. PMID 31160049
P2RY12 up-regulates the activity of GNAO1 by binding. PMID 31160049
P2RY12 up-regulates the activity of GNAZ by binding. PMID 31160049